Reaction: malonyl-CoA + 2-hydroxybenzoyl-CoA + H(+) = CO2 + 3-oxomelilotoyl-CoA + CoA
Mass and charge balanced.

The same reaction in each source database:
- ModelSEED: H+ + Malonyl-CoA + 2-hydroxybenzoyl-CoA = CoA + CO2 + 3-oxomelilotoyl-CoA

Names: RXN-11171.c
EC numbers: 2.3.1.-
Source identifiers: ModelSEED rxn21457
MetaNetX MNXR175942
